Curated chemical-gene interactions, Comparative Toxicogenomics Database
Organism: Gallus gallus

Interactions in context:
- the compound inhibits the reaction [[Histamine binds to and results in increased activity of HRH2 protein] which results in increased abundance of Cyclic AMP] (PMID 12065605)

Compound: tiotidine (MeSH C023990)
